EC 3.2.1.152, mannosylglycoprotein endo-beta-mannosidase (SABIO-RK enzyme)
Other names: endo-beta-mannosidase
Class: Hydrolases > Glycosidases > Hydrolysing O-glycosyl compounds

Reactions measured:
- H2O + Man-alpha(1-6)Man-beta(1-4)GlcNAc-beta(1-4)GlcNAc-pyridylamine <-> Man-alpha(1-6)Man + GlcNAc-beta(1-4)GlcNAc-pyridylamine
- H2O + Man-alpha(1-6)Man-beta(1-4)GlcNAc-beta(1-4)GlcNAc-peptide <-> Man-alpha(1-6)Man + GlcNAc-beta(1-4)GlcNAc-peptide